ALMS1: pathway-derived functional interactions
Reactome functional interaction network. Organism: Homo sapiens.

- ALMS1 acts on [catalysis] RAB8A.
- ALMS1 is acted on by [activation] SEPTIN2.
- ALMS1 is acted on by [catalysis, same complex, shared input] PLK1.
- ALMS1 is functionally linked, without direction, to [same complex, shared input] AHI1, AJUBA, B9D1, B9D2, BORA, C2CD3, CC2D2A, CEP164, CEP83, CEP89, FBF1, HMMR, MARK4, MKS1, MZT1, MZT2A, MZT2B, NEDD1, NME7, NPHP1, NPHP4, NUMA1, RAB11A, RAB3IP, RPGRIP1L, SCLT1, TCTN1, TCTN2, TCTN3, TMEM216, TMEM67, TPX2, TTBK2, TUBG1, TUBG2, TUBGCP2, TUBGCP3, TUBGCP4, TUBGCP5, TUBGCP6.
- ALMS1 is functionally linked, without direction, to [same complex] ACTR1A, AKAP9, AURKA, CCP110, CDK1, CDK5RAP2, CEP131, CEP135, CEP152, CEP162, CEP192, CEP250, CEP290, CEP41, CEP43, CEP57, CEP63, CEP70, CEP72, CEP76, CEP78, CEP97, CETN2, CKAP5, CLASP1, CNTRL, CPAP, CSNK1D, CSNK1E, DCTN1, DCTN2, DCTN3, DYNC1H1, DYNC1I2, DYNLL1, HAUS1, HAUS2, HAUS3, HAUS4, HAUS5, HAUS6, HAUS7, HAUS8, HSP90AA1, IQCB1, KIF24, MAPRE1, NDE1, NEK2, NINL, ODF2, OFD1, PAFAH1B1, PCM1, PCNT, PLK4, PPP2R1A, PRKACA, PRKAR2B, SDCCAG8, SFI1, SSNA1, TUBA1A, TUBA4A, TUBB, TUBB4A, TUBB4B, YWHAE, YWHAG.